Equation: methyl-Co(III)-[glycine betaine-specific corrinoid protein] + coenzyme M = Co(I)-[glycine betaine-specific corrinoid protein] + methyl-coenzyme M + H(+)
Left side:
- methyl-Co(III)-[glycine betaine-specific corrinoid protein]: GENERIC:16948; reactive part methyl-Co(III) (CHEBI:85035)
- coenzyme M [coenzyme M(1−)]: CHEBI:58319; formula C2H5O3S2, charge -1; SMILES O=S(=O)([O-])CCS
Right side:
- Co(I)-[glycine betaine-specific corrinoid protein]: GENERIC:16947; reactive part Co(+) (CHEBI:85033)
- methyl-coenzyme M [methyl-CoM(1−)]: CHEBI:58286; formula C3H7O3S2, charge -1; SMILES CSCCS(=O)(=O)[O-]
- H(+) [hydron]: CHEBI:15378; formula H, charge 1; SMILES [H+]
Reaction SMILES (left to right): C[Co+2].O=S(=O)([O-])CCS>>[Co+].CSCCS(=O)(=O)[O-].[H+]
Status: approved, chemically balanced.

Literature: PMID:31787957, PMID:25313086

Enzyme classification: EC 2.1.1.377, [methyl-Co(III) glycine betaine-specific corrinoid protein]--coenzyme M methyltransferase
Cross-references: MetaCyc RXN-21057; KEGG R10000
Comment: As the precise nature of the cobalamin present in the corrinoid protein is not known, it has not been included in the reactive part of the macromolecule.
Rhea entry RHEA:66004.
